DUSP29 (dual specificity phosphatase and pro isomerase domain containing 1)
Signalling relations curated in SPIKE. Organism: Homo sapiens.

- Interacts with: TRAF6 (Y2H) [PMID 17145710]